6-7-Dimethyl-8--1-D-ribityllumazine (cpd02656) in ModelSEED biochemistry

formula C13H18N4O6, charge 0, mass 326.0; SMILES Cc1nc2c(O)nc(=O)nc-2n(C[C@H](O)[C@H](O)[C@H](O)CO)c1C; InChIKey SXDXRJZUAJBNFL-XKSSXDPKSA-N

Synonyms: 1-deoxy-1-(6,7-dimethyl-2,4-dioxo-2H-pteridin-3-id-8(4H)-yl)-D-ribitol; 1-deoxy-1-[6,7-dimethyl-2,4-dioxo-3,4-dihydropteridin-8(2H)-yl]-D-ribitol; 6,7-Dimethyl-8-(1'-D-ribityl)lumazine; 6,7-Dimethyl-8-(1-D-ribityl)lumazine; 6,7-Dimethyl-8-(D-ribityl)lumazine; 6,7-Dimethyl-8-ribityllumazine; 6,7-dimethyl-2,4-dioxo-8-[(2S,3S,4R)-2,3,4,5-tetrahydroxypentyl]-2,3,4,8-tetrahydropteridin-3-ide; 6,7-dimethyl-8-(1-D-ribityl)lumazine

KEGG C04332; MetaCyc DIMETHYL-D-RIBITYL-LUMAZINE; ChEBI 58201; BiGG dmlz

Formed in:
- 4--1-D-Ribitylamino-5-aminouracil + 3-4-dihydroxy-2-butanone4-phosphate => 2 H2O + Phosphate + 6-7-Dimethyl-8--1-D-ribityllumazine (rxn03080, EC 2.5.1.78)
- 3-4-dihydroxy-2-butanone4-phosphate + 4-(1-D-Ribitylamino)-5-aminouracil <=> 2 H2O + Phosphate + 6-7-Dimethyl-8--1-D-ribityllumazine (rxn30056, EC 2.5.1.9)
- 4--1-D-Ribitylamino-5-aminouracil + (2S)-2-hydroxy-3-oxobutyl phosphate => 2 H2O + Phosphate + 6-7-Dimethyl-8--1-D-ribityllumazine (rxn49747)
Consumed in:
- 2 6-7-Dimethyl-8--1-D-ribityllumazine => Riboflavin + 4--1-D-Ribitylamino-5-aminouracil (rxn00048, EC 2.5.1.9)
- Chinone + 6-7-Dimethyl-8--1-D-ribityllumazine => Quinol + 7-Hydroxy-6-methyl-8-ribityl lumazine (rxn03081)
- Phosphate + 2 6-7-Dimethyl-8--1-D-ribityllumazine => 5-Amino-6--5-phosphoribitylaminouracil + 4--1-D-Ribitylamino-5-aminouracil (rxn11279)
- 2 6-7-Dimethyl-8--1-D-ribityllumazine <=> Riboflavin + 4-(1-D-Ribitylamino)-5-aminouracil (rxn30057, EC 2.5.1.9)
- O2 + Phosphate + 4 H+ + 6-7-Dimethyl-8--1-D-ribityllumazine => 4--1-D-Ribitylamino-5-aminouracil + 3-4-dihydroxy-2-butanone4-phosphate (rxn30727)